# Gaucher Disease, Type 2 (disorder)
Organism: Homo sapiens
Source: DisGeNet, disease

Members (4):
1. ACE, CHIT1, GBA1, SNCA